Equation: Delta(1)-dihydrotestosterone + A + H2O = 17beta-hydroxyandrostan-1,3-dione + AH2
Left side:
- Delta(1)-dihydrotestosterone [Δ1-dihydrotestosterone]: CHEBI:59714; formula C19H28O2, charge 0; SMILES C[C@]12C=CC(=O)C[C@@H]1CC[C@@H]1[C@@H]2CC[C@]2(C)[C@@H](O)CC[C@@H]12
- A [hydrogen acceptor]: CHEBI:13193; formula R, charge 0; SMILES *
- H2O [water]: CHEBI:15377; formula H2O, charge 0; SMILES O
Right side:
- 17beta-hydroxyandrostan-1,3-dione [17β-hydroxyandrostan-1,3-dione]: CHEBI:157749; formula C19H28O3, charge 0; SMILES C[C@]12CC[C@H]3[C@@H](CC[C@H]4CC(=O)CC(=O)[C@@]43C)[C@@H]1CC[C@@H]2O
- AH2 [hydrogen donor]: CHEBI:17499; formula H2R, charge 0; SMILES [H]*[H]
Reaction SMILES (left to right): [H][C@@]12CC[C@@]3([H])[C@]4([H])CC[C@H](O)[C@@]4(C)CC[C@]3([H])[C@@]1(C)C=CC(=O)C2.*.[H]O[H]>>[H][C@@]12CC[C@]3([H])[C@]([H])(CC[C@]4(C)[C@@H](O)CC[C@@]34[H])[C@@]1(C)C(=O)CC(=O)C2.[H]*[H]
Status: approved, chemically balanced.
Specific form of: a 3-oxo-Delta(1)-steroid + A + H2O = a steroid 1,3-dione + AH2 (RHEA:65848)

Literature: PMID:26872041

Enzyme classification: EC 1.17.99.11, 3-oxo-Delta(1)-steroid hydratase/dehydrogenase
Cross-references: MetaCyc RXN-21495
Comment: Multi-step reaction: RHEA:65868 and RHEA:65872
Rhea entry RHEA:65860.
